A compound

Properties
  Formula: C30H42N7O17P3S
  Exact mass: 897.1571
  Mol weight: 897.68

Reactions
  this compound + Phenyllactate <=> trans-Cinnamate + (R)-Phenyllactyl-CoA (R07796, EC 2.8.3.17)
  (R)-Phenyllactyl-CoA <=> this compound + H2O (R12487, EC 4.2.1.175)
  Benzylmalonyl-CoA + Oxygen <=> this compound + CO2 + Hydrogen peroxide (R12966, EC 1.3.3.17)

This compound is (E)-Cinnamoyl-CoA.
KEGG compound C16256

Cross-references
  CAS: 76109-04-1
  PubChem: 47205564
  ChEBI: 10956
  NIKKAJI: J2.799.249H
